Peptidoglycan biosynthesis in Bacillus thuringiensis (strain Al Hakam)

Class: Cell wall biogenesis

Member: Phospho-N-acetylmuramoyl-pentapeptide-transferase, gene mraY (BALH_3543), UniProt A0RHT4, EC 2.7.8.13
  UDP-N-acetyl-alpha-D-muramoyl-L-alanyl-gamma-D-glutamyl-meso-2,6-diaminopimeloyl-D-alanyl-D-alanine + di-trans,octa-cis-undecaprenyl phosphate = di-trans,octa-cis-undecaprenyl diphospho-N-acetyl-alpha-D-muramoyl-L-alanyl-D-glutamyl-meso-2,6-diaminopimeloyl-D-alanyl-D-alanine + UMP [RHEA:28386]
  Cofactors: Mg(2+)
  Location: Cell membrane; Multi-pass membrane protein
  Function: Catalyzes the initial step of the lipid cycle reactions in the biosynthesis of the cell wall peptidoglycan: transfers peptidoglycan precursor phospho-MurNAc-pentapeptide from UDP-MurNAc-pentapeptide onto the lipid carrier undecaprenyl phosphate, yielding undecaprenyl-pyrophosphoryl-MurNAc-pentapeptide, known as lipid I.
  Evidence for the pathway: by sequence model
Member: UDP-N-acetylmuramate--L-alanine ligase, gene murC (BALH_4262), UniProt A0RJS6, EC 6.3.2.8
  UDP-N-acetyl-alpha-D-muramate + L-alanine + ATP = UDP-N-acetyl-alpha-D-muramoyl-L-alanine + ADP + phosphate + H(+) [RHEA:23372]
  Location: Cytoplasm
  Evidence for the pathway: by sequence model
Member: UDP-N-acetylmuramoylalanine--D-glutamate ligase, gene murD (BALH_3542), UniProt A0RHT3, EC 6.3.2.9
  UDP-N-acetyl-alpha-D-muramoyl-L-alanine + D-glutamate + ATP = UDP-N-acetyl-alpha-D-muramoyl-L-alanyl-D-glutamate + ADP + phosphate + H(+) [RHEA:16429]
  Location: Cytoplasm
  Evidence for the pathway: by sequence model
Member: UDP-N-acetylglucosamine--N-acetylmuramyl-(pentapeptide) pyrophosphoryl-undecaprenol N-acetylglucosamine transferase 1, gene murG1 (BALH_3379), UniProt A0RHC3, EC 2.4.1.227
  di-trans,octa-cis-undecaprenyl diphospho-N-acetyl-alpha-D-muramoyl-L-alanyl-D-glutamyl-meso-2,6-diaminopimeloyl-D-alanyl-D-alanine + UDP-N-acetyl-alpha-D-glucosamine = di-trans,octa-cis-undecaprenyl diphospho-[N-acetyl-alpha-D-glucosaminyl-(1->4)]-N-acetyl-alpha-D-muramoyl-L-alanyl-D-glutamyl-meso-2,6-diaminopimeloyl-D-alanyl-D-alanine + UDP + H(+) [RHEA:31227]
  Location: Cell membrane; Peripheral membrane protein; Cytoplasmic side
  Evidence for the pathway: by sequence model
Member: UDP-N-acetylglucosamine--N-acetylmuramyl-(pentapeptide) pyrophosphoryl-undecaprenol N-acetylglucosamine transferase 2, gene murG2 (BALH_3540), UniProt A0RHT1, EC 2.4.1.227
  di-trans,octa-cis-undecaprenyl diphospho-N-acetyl-alpha-D-muramoyl-L-alanyl-D-glutamyl-meso-2,6-diaminopimeloyl-D-alanyl-D-alanine + UDP-N-acetyl-alpha-D-glucosamine = di-trans,octa-cis-undecaprenyl diphospho-[N-acetyl-alpha-D-glucosaminyl-(1->4)]-N-acetyl-alpha-D-muramoyl-L-alanyl-D-glutamyl-meso-2,6-diaminopimeloyl-D-alanyl-D-alanine + UDP + H(+) [RHEA:31227]
  Location: Cell membrane; Peripheral membrane protein; Cytoplasmic side
  Evidence for the pathway: by sequence model
Member: UDP-N-acetylglucosamine--N-acetylmuramyl-(pentapeptide) pyrophosphoryl-undecaprenol N-acetylglucosamine transferase 3, gene murG3 (BALH_3849), UniProt A0RIN0, EC 2.4.1.227
  di-trans,octa-cis-undecaprenyl diphospho-N-acetyl-alpha-D-muramoyl-L-alanyl-D-glutamyl-meso-2,6-diaminopimeloyl-D-alanyl-D-alanine + UDP-N-acetyl-alpha-D-glucosamine = di-trans,octa-cis-undecaprenyl diphospho-[N-acetyl-alpha-D-glucosaminyl-(1->4)]-N-acetyl-alpha-D-muramoyl-L-alanyl-D-glutamyl-meso-2,6-diaminopimeloyl-D-alanyl-D-alanine + UDP + H(+) [RHEA:31227]
  Location: Cell membrane; Peripheral membrane protein; Cytoplasmic side
  Evidence for the pathway: by sequence model
